Organism: Shewanella sp. (strain MR-4)

Member: Glycerol-3-phosphate dehydrogenase [NAD(P)+], gene gpsA (Shewmr4_0048), UniProt Q0HP88, EC 1.1.1.94
  dihydroxyacetone phosphate + NADH + H(+) => sn-glycerol 3-phosphate + NAD(+) [RHEA:11092]
  dihydroxyacetone phosphate + NADPH + H(+) => sn-glycerol 3-phosphate + NADP(+) [RHEA:11096]
  Location: Cytoplasm
  Evidence for the pathway: by sequence model

Pathway: glycerophospholipid metabolism (membrane lipid metabolism) in Shewanella sp. (strain MR-4).
